Automatic matches of the figure's words to Homo sapiens gene names (unchecked): WDTC1

Caption: Three metabolites with genotype-specific changes in response to Lisinopril are involved in glycolysis regulation, the glucoronate pathway, and the tricarboxylic acid (TCA) cycle. Data reported on the plots represent the mean log2 abundance of three replicate samples for each treatment and genotype group. * p < 0.05, ** p < 0.05, *** p < 0.001 after Benjamini and Hochberg’s adjustment for multiple comparisons. Error bars represent the 95% confidence interval. ?: Hypothetical connection in Drosophila melanogaster.
Paper: Age- and Genotype-Specific Effects of the Angiotensin-Converting Enzyme Inhibitor Lisinopril on Mitochondrial and Metabolic Parameters in Drosophila melanogaster. Karis A. Ederer, et al. Int J Mol Sci. 2018 Nov;19(11):3351. PMC6274988, F3
Pathway figure: Three metabolites with genotype-specific changes in response to Lisinopril are involved in glycolysis regulation, the glucoronate pathway, and the tricarboxylic acid (TCA) cycle
